Text mining of the figure suggests these Homo sapiens genes: NOTCH2, KDR, NOTCH1, EPHB4, VEGFA, NOTCH4, NOTCH3, PGF, VEGFD, VEGFC, VEGFB

Caption: Diagram of proposed signaling pathways that modulate phenotypic changes in venous EC in response to VEGF-A. shows the main pathway of VEGF downregulation of EphB4 and upregulation of dll4. shows the delta-notch block (red X). shows the possible non-canonical activation of dll4, questioning the activity of the canonical pathway in these cells (red ?). shows the negative feedback of EphB4 on the VEGF downregulation of EphB4 and upregulation of VEGFR2 and dll4, although the proposed site of feedback (red dashed line) is not clearly established.
Paper: VEGF-A inhibits EphB4 and stimulates dll4 expression in adult endothelial cells. Chenzi Yang, et al. J Surg Res. ;183(1):478-486. PMC3661748, F6
Pathway figure: VEGF-A inhibits EphB4 and stimulates dll4 expression in adult endothelial cells.
